Phosphoribosylformylglycinamidine synthase subunit PurL (gene PURL, UniProt A7GYY9, HMDBP13469); also called FGAM synthase, Formylglycinamide ribonucleotide amidotransferase subunit II, Glutamine amidotransferase PurL, Phosphoribosylformylglycinamidine synthase subunit II, FGAR amidotransferase II, FGAR-AT II

Organism: Campylobacter curvus 525.92
EC: 6.3.5.3
Specific function: Part of the phosphoribosylformylglycinamidine synthase complex involved in the purines biosynthetic pathway. Catalyzes the ATP-dependent conversion of formylglycinamide ribonucleotide (FGAR) and glutamine to yield formylglycinamidine ribonucleotide (FGAM) and glutamate. The FGAM synthase complex is composed of three subunits. PurQ produces an ammonia molecule by converting glutamine to glutamate. PurL transfers the ammonia molecule to FGAR to form FGAM in an ATP-dependent manner. PurS interacts with PurQ and PurL and is thought to assist in the transfer of the ammonia molecule from PurQ to PurL.
Domains: AIRS (PF00586), AIRS_C (PF02769), FGAR-AT_linker (PF18072)

Associated metabolites
Acetamidine

Pathways
Biosynthesis of secondary metabolites (map01110); IMP biosynthesis via de novo pathway; Purine metabolism (map00230)

Gene Ontology
Biological process: 'de novo' IMP biosynthetic process
Cellular component: cytoplasm
Molecular function: magnesium ion binding; ATP binding; phosphoribosylformylglycinamidine synthase activity